MetaCyc pathway: extended VTC2 cycle

3 reactions in ModelSEED biochemistry, ordered through shared intermediates.

1. rxn00643 | GDP-mannose 3,5-epimerase | GDP-mannose <=> GDP-L-galactose | EC 5.1.3.18; dG'0 0.4 +/- 0.0 kcal/mol (openTECR)
2. rxn26760 | RXN4FS-13.c | Glucose-1-phosphate + GDP-L-galactose <=> GDP-glucose + alpha-L-galactose-1-phosphate | EC 2.7.7.69
3. rxn26761 | RXN4FS-14.c | GDP-glucose <=> GDP-mannose | dG'0 -0.4 +/- 0.0 kcal/mol (openTECR)

Classes: Sugar Degradation; Carbohydrate Degradation; Degradation/Utilization/Assimilation